Pathway economy in cyclization of 1,n-enynes
Pathway economy in cyclization of 1,n-enynes. Hezhen Han, et al. Beilstein J Org Chem. 2025;21(NA). PMC12580996, S19

Ag(I)-mediated pathway-controlled cycloisomerization of tryptamine-ynamides
